Organism: Acinetobacter baylyi (strain ATCC 33305 / BD413 / ADP1)

Member: Phosphomethylpyrimidine synthase, gene thiC (ACIAD0276), UniProt Q6FFB6, EC 4.1.99.17
  5-amino-1-(5-phospho-beta-D-ribosyl)imidazole + S-adenosyl-L-methionine = 4-amino-2-methyl-5-(phosphooxymethyl)pyrimidine + CO + 5'-deoxyadenosine + formate + L-methionine + 3 H(+) [RHEA:24840]
  Cofactors: [4Fe-4S] cluster
  Evidence for the pathway: by sequence model
Member: Thiazole synthase, gene thiG (ACIAD1308), UniProt Q6FCN1, EC 2.8.1.10
  [ThiS sulfur-carrier protein]-C-terminal-Gly-aminoethanethioate + 2-iminoacetate + 1-deoxy-D-xylulose 5-phosphate = [ThiS sulfur-carrier protein]-C-terminal Gly-Gly + 2-[(2R,5Z)-2-carboxy-4-methylthiazol-5(2H)-ylidene]ethyl phosphate + 2 H2O + H(+) [RHEA:26297]
  Location: Cytoplasm
  Function: Catalyzes the rearrangement of 1-deoxy-D-xylulose 5-phosphate (DXP) to produce the thiazole phosphate moiety of thiamine. Sulfur is provided by the thiocarboxylate moiety of the carrier protein ThiS. In vitro, sulfur can be provided by H(2)S.
  Evidence for the pathway: by sequence model

Sub-pathway: 4-methyl-5-(2-phosphoethyl)-thiazole from 5-(2-hydroxyethyl)-4-methylthiazole
Step 1 of 1: Hydroxyethylthiazole kinase, gene thiM (ACIAD2011), UniProt Q6FAS9, EC 2.7.1.50
  5-(2-hydroxyethyl)-4-methylthiazole + ATP = 4-methyl-5-(2-phosphooxyethyl)-thiazole + ADP + H(+) [RHEA:24212]
  Cofactors: Mg(2+)
  Evidence for the pathway: by sequence model

Pathway: thiamine diphosphate biosynthesis (cofactor biosynthesis) in Acinetobacter baylyi (strain ATCC 33305 / BD413 / ADP1).
